Pathway figure: Unraveling the role of liver sinusoidal endothelial cells in COVID-19 liver injury
Paper: Unraveling the role of liver sinusoidal endothelial cells in COVID-19 liver injury. Antonio Saviano, et al. J Hepatol. 2021 Sep;75(3):503-505. PMC8280619, F1
Automatic matches of the figure's words to Homo sapiens gene names (unchecked): VWF, CXCL2, CXCL1

Caption: Model of LSEC activation and cellular crosstalk during COVID-19 according to McConnell, Kawaguchi et al.SARS-CoV-2 infection induces a systemic release of IL-6 which activates LSECs via a trans-signaling pathway involving the sIL-6R and gp130. Activated LSECs acquire a procoagulant and proinflammatory phenotype, secrete vWF, Factor VIII, CXCL1 and 2 and cell adhesion molecules ultimately favoring platelet aggregation and neutrophil recruitment in the liver. Moreover, LSECs produce IL-6 and cross talk with hepatocytes, which respond to IL-6 via a classical signaling pathway involving the IL-6R. Hepatocytes contribute to the systemic response to SARS-CoV2 infection by producing fibrinogen and acute phase proteins. Gp130, glycoprotein 130; IL-6, interleukin-6; IL-6R, interleukin 6 receptor; LSECs, liver sinusoidal endothelial cells; sIL-6R, soluble interleukin 6 receptor; vWF, von Willebrand factor.
